MNXR102217: Transport of L-Ornithine into the cell in exchange for L-Alanine by b0,+AT transporter at the apical surfaces of the membranes of small intestine and renal cells.

Reaction: L-alanine [side 1] + L-ornithine [side 2] = L-alanine [side 2] + L-ornithine [side 1]
Mass and charge balanced. Transport between compartments.
Compounds:
- L-alanine (MNXM1105732; chebi:57972), C3H7NO2, charge 0, SMILES C[C@H]([NH3+])C(=O)[O-]
- L-ornithine (MNXM741175; chebi:46911), C5H13N2O2, charge 1, SMILES [NH3+]CCC[C@H]([NH3+])C(=O)[O-]

The same reaction in each source database:
- BiGG ORNALArBATtc (Transport of L-Ornithine into the cell in exchange for L-Alanine by b0,+AT transporter at the apical surfaces of the membranes of small intestine and renal cells.): Ornithine [cytosol] + L-Alanine [extracellular] = L-Alanine [cytosol] + Ornithine [extracellular]
- VMH ORNALArBATtc: L-alanine [cytosol] + Ornithine [extracellular] => Ornithine [cytosol] + L-alanine [extracellular]
